Cardiac and macrophage inflammatory pathways
Cardiolipotoxicity, Inflammation, and Arrhythmias: Role for Interleukin-6 Molecular Mechanisms. Alessandra Alí, et al. Front Physiol. 2018;9:1866. PMC6330352, F2

Cardiac and macrophage inflammatory pathways. In metabolic disorders, enlargement of adipocytes contributes to the activation of macrophages and release of SFFAs through lipolysis (). The exposure of cells to increased levels of these inflammatory molecules leads to the activation of inflammatory pathways. The cartoon representation shows the activation of the TLR signaling pathways (MyD88-dependent and -independent), by SFFAs in both macrophages and cardiomyocytes. Infiltration of cardiomyocytes by M1 pro-inflammatory macrophages may lead to cardiac electrical dysfunction, cause arrythmias leading to cardiomyopathies of metabolic disorders. The MyD88-dependent pathway involves sequentially, activation of IRAK4, phosphorylation of IRAK1/2, and TRAF6, followed by activation of IKK and NF-κB, and the subsequent production or secretion of pro-inflammatory cytokines (IL-6, TNF-α, IL-1β). The MyD88-independent pathway also involves the secretion of pro-inflammatory cytokines through activation of TRAF6 by TRAM/TRIF. SFFA, Saturated free-fatty acid; TLR, Toll-like receptor; MD-2, myeloid differentiation protein-2; TIR, Toll/interleukin-1 receptor; TRIF, TIR-domain-containing adapter-inducing interferon-β; TRAM, TRIF-related adapter molecule; TRAF, tumor necrosis factor receptor-associated factor; IRAK, interleukin-1 receptor-associated kinase; TAK, transforming growth factor β activated kinase; IKK, inhibitory kappa B alpha kinase; NF-κB, nuclear factor-kappa B; Ub, ubiquitin.

Candidate Homo sapiens genes, from OCR of the figure and alias matching: TLR2, TLR4, MYD88, IRAK1, TRAF6, IL1B
